A KEGG module

[Reaction steps]
1) Cholic acid => Choloyl-CoA. ATP + Cholic acid + CoA <=> AMP + Diphosphate + Choloyl-CoA (R02794, EC 6.2.1.7); catalysed by solute carrier family 27 (fatty acid transporter), member 5 (SLC27A5, FATP5, K08748). Genes: human SLC27A5.
2) Choloyl-CoA => Taurocholate. Choloyl-CoA + Taurine <=> CoA + Taurocholate (R03720, EC 2.3.1.65); catalysed by bile acid-CoA:amino acid N-acyltransferase (BAAT, K00659). Genes: human BAAT.
3) From the product of step 1: Choloyl-CoA => Glycocholate. Choloyl-CoA + Glycine <=> CoA + Glycocholate (R03718, EC 2.3.1.65); catalysed by bile acid-CoA:amino acid N-acyltransferase (BAAT, K00659). Genes: human BAAT.

[Required orthologs, block by block]
1) solute carrier family 27 (fatty acid transporter), member 5 (SLC27A5, FATP5, K08748)
2) bile acid-CoA:amino acid N-acyltransferase (BAAT, K00659)

[Logical definition]
K08748 K00659

The module described above: Conjugated bile acid biosynthesis, cholate => taurocholate/glycocholate
KEGG module M00106
Class: Pathway modules > Lipid metabolism > Sterol biosynthesis

[Pathways]
Primary bile acid biosynthesis (map00120)
Metabolic pathways (map01100)
